DNPH1 (chromosome 6 open reading frame 108)
Signalling relations curated in SPIKE. Organism: Homo sapiens.

Interacts with: FTSJ1 (Y2H) [PMID 17145710, 17353931]; DNPH1 (Y2H) [PMID 16189514]; DNPH1 (Y2H) [PMID 16189514]